odf3l2b (ZFIN:ZDB-GENE-080723-64)
Organism: Danio rerio
Type: Gene Ontology causal activity model

Annotated activities:
- cimap1d has no recorded molecular function [GO_REF:0000015]
- cimap1d acts causally upstream of or within spermatid development [PMID 19936986]